Glycan: (Gal)2 (GalNAc)1 (GlcNAc)1 (LFuc)1 (Neu5Ac)1
KEGG glycan G00984

## Properties
- Mass: 1186.1
- Composition: (Gal)2 (GalNAc)1 (GlcNAc)1 (LFuc)1 (Neu5Ac)1

## References
- Podbielska M et al. ABH blood group antigens in O-glycans of human glycophorin A. Arch Biochem Biophys 429:145-53 (2004) PMID:15313217
